Possible Homo sapiens genes, matched automatically to the figure's text: PPARA, LEP, ACACB, ITCH, GCK, PPARG, TPM2, FABP4, CRAT, APOM, MGLL, CIDEC, GBP2, SREBF1

Paper: PMC3639322
Pathway figure: Time-dependent network analysis reveals molecular targets underlying the development of diet-induced obesity and non-alcoholic steatohepatitis
